HOXA7
Type: protein
Organism: Homo sapiens
Identifier: P31268
Protein name: Homeobox protein Hox-A7

Curated causal relations that act on it:
- KDM6A (Lysine-specific demethylase 6A) increases the expression of HOXA7 by transcriptional regulation.
  Evidence (PMID 24561908; Homo sapiens): Evidence for direct involvement of UTX in regulation of HOX gene activity was demonstrated through UTX knockdown experiments in HEK293T cells in which loss of UTX induced transcriptional repression of HOXA and HOXC clusters.
- BCOR (BCL-6 corepressor) represses the expression of HOXA7 by transcriptional regulation (indirect).
  Evidence (PMID 26847029; Mus musculus): Importantly, our results showed that BCOR is a repressor of HoxA cluster of genes (HoxA5, HoxA7 and HoxA9) in myeloid cells. Knock-down of HoxA5, HoxA7 and HoxA9 significantly decreased the clonogenic growth of Bcor mutant and wild type cells, demonstrating the Hox genes, as targets of BCOR, played an important role in mediating BCOR's function in regulating myeloid cell proliferation.